NCKAP1
Organism: Homo sapiens
Identifier: Q9Y2A7
Protein name: Nck-associated protein 1

Regulation collected from pathway and interaction resources:
1. RAC1 (Ras-related C3 botulinum toxin substrate 1) inhibits (majority of sources) or activates NCKAP1 [ACSN, HINT, HPRD, SPIKE, Wang; PMID 12181570, 19363480, 21107423, 36114192, 9148763, 9417078]
2. BAIAP2 (BAR/IMD domain-containing adapter protein 2) activates NCKAP1 [HINT, Wang; PMID 33961781, 35271311]
3. Signalling regulators without a cited paper, each activates NCKAP1: ABL1 [Wang]; JUN, NFKB1 [KEGG]
4. Signalling regulators without a cited paper, each inhibits NCKAP1: RAC2, RAC3 [Wang]
5. AR (Androgen receptor) regulates transcription of NCKAP1 [HTRIdb; PMID 20610535]
6. FOXP3 (Forkhead box protein P3) regulates transcription of NCKAP1 [HTRIdb; PMID 20554955]
7. Transcription factors without a cited paper, each regulates transcription of NCKAP1: CEBPB, JUN [ENCODE-distal, KEGG]; FOS [KEGG, PAZAR, DoRothEA confidence D]
8. hsa-miR-34c-3p targets the mRNA of NCKAP1 [miRTarBase; PMID 27704267]
9. Binding partners, no direction known: ABI1 [HINT, HPRD, IntAct, Lit-BM-17, SPIKE, Wang; PMID 11418237, 15048123, 26496610, 33961781, 35271311, 16055720, 17145710]; ABI2 [HINT, Lit-BM-17, Wang; PMID 19363480, 21107423, 24439376, 33961781, 35271311, 36114192]; BRK1 [HINT, HPRD, Wang; PMID 24439376, 33961781, 35271311, 8605018]; CYFIP1 [DIP, HINT, IntAct, Lit-BM-17, Wang; PMID 19363480, 21107423, 15294869, 15296760, 24439376, 33961781, 35271311, 36114192]; CYFIP2 [HINT, HPRD, IntAct, SPIKE, Wang; PMID 33961781, 35271311, 15048123, 16055720, 8605018]; ETS1 [KEGG]; GAS7 [DOMINO, SPIKE; PMID 16055720]; IRF5 [KEGG]; MYC [KEGG]; NCK1 [HINT, HPRD; PMID 11418237, 33961781, 8605018]; NFKB1 [KEGG]; YWHAB [DOMINO, HINT, IntAct, SPIKE; PMID 15324660, 17353931, 24255178, 35271311, 17145710]; YWHAG [HINT, HPRD, IntAct, SPIKE; PMID 17353931, 33961781, 35271311, 36931259, 15324660, 17145710]; YWHAZ [HINT, SPIKE; PMID 17353931, 35271311, 17145710]

Intercellular roles and location: intracellular, plasma membrane, transmembrane